Left side:
- 3-hydroxydocosanoyl-CoA [3-hydroxydocosanoyl-CoA(4−)]: CHEBI:71456; formula C43H74N7O18P3S, charge -4; SMILES CCCCCCCCCCCCCCCCCCCC(O)CC(=O)SCCNC(=O)CCNC(=O)[C@H](O)C(C)(C)COP(=O)([O-])OP(=O)([O-])OC[C@H]1O[C@@H](n2cnc3c(N)ncnc32)[C@H](O)[C@@H]1OP(=O)([O-])[O-]
- NADP(+) [NADP(3−)]: CHEBI:58349; formula C21H25N7O17P3, charge -3; SMILES NC(=O)c1ccc[n+]([C@@H]2O[C@H](COP(=O)([O-])OP(=O)([O-])OC[C@H]3O[C@@H](n4cnc5c(N)ncnc54)[C@H](OP(=O)([O-])[O-])[C@@H]3O)[C@@H](O)[C@H]2O)c1
Right side:
- 3-oxodocosanoyl-CoA [3-oxodocosanoyl-CoA(4−)]: CHEBI:71451; formula C43H72N7O18P3S, charge -4; SMILES CCCCCCCCCCCCCCCCCCCC(=O)CC(=O)SCCNC(=O)CCNC(=O)[C@H](O)C(C)(C)COP(=O)([O-])OP(=O)([O-])OC[C@H]1O[C@@H](n2cnc3c(N)ncnc32)[C@H](O)[C@@H]1OP(=O)([O-])[O-]
- NADPH [NADPH(4−)]: CHEBI:57783; formula C21H26N7O17P3, charge -4; SMILES NC(=O)C1=CN([C@@H]2O[C@H](COP(=O)([O-])OP(=O)([O-])OC[C@H]3O[C@@H](n4cnc5c(N)ncnc54)[C@H](OP(=O)([O-])[O-])[C@@H]3O)[C@@H](O)[C@H]2O)C=CC1
- H(+) [hydron]: CHEBI:15378; formula H, charge 1; SMILES [H+]
Reaction SMILES (left to right): CCCCCCCCCCCCCCCCCCCC(O)CC(=O)SCCNC(=O)CCNC(=O)[C@H](O)C(C)(C)COP(=O)([O-])OP(=O)([O-])OC[C@H]1O[C@@H](N2C=NC3=C2N=CN=C3N)[C@H](O)[C@@H]1OP(=O)([O-])[O-].NC(=O)C1=CC=C[N+]([C@@H]2O[C@H](COP(=O)([O-])OP(=O)([O-])OC[C@H]3O[C@@H](N4C=NC5=C4N=CN=C5N)[C@H](OP(=O)([O-])[O-])[C@@H]3O)[C@@H](O)[C@H]2O)=C1>>CCCCCCCCCCCCCCCCCCCC(=O)CC(=O)SCCNC(=O)CCNC(=O)[C@H](O)C(C)(C)COP(=O)([O-])OP(=O)([O-])OC[C@H]1O[C@@H](N2C=NC3=C2N=CN=C3N)[C@H](O)[C@@H]1OP(=O)([O-])[O-].NC(=O)C1=CN([C@@H]2O[C@H](COP(=O)([O-])OP(=O)([O-])OC[C@H]3O[C@@H](N4C=NC5=C4N=CN=C5N)[C@H](OP(=O)([O-])[O-])[C@@H]3O)[C@@H](O)[C@H]2O)C=CC1.[H+]
Status: approved, chemically balanced.

These participants make up RHEA:35343: 3-hydroxydocosanoyl-CoA + NADP(+) = 3-oxodocosanoyl-CoA + NADPH + H(+)
Specific form of: a 3-oxo-fatty acyl-CoA + NADPH + H(+) = a 3-hydroxy-fatty acyl-CoA + NADP(+) (RHEA:33759)
General form of 1 reaction(s):
- 3-oxodocosanoyl-CoA + NADPH + H(+) = (3R)-hydroxydocosanoyl-CoA + NADP(+) (RHEA:39183)
